phosphatidylethanolamine biosynthesis II

Organism: Homo sapiens
Source: HumanCyc (Pathway Commons 12) PWY4FS-6

Steps in order:

Step 1. ethanolamine + ATP → phosphoryl-ethanolamine + ADP + H+
Reaction: ethanolamine + ATP => phosphoryl-ethanolamine + ADP + H+
Compartment: cytosol
Catalysed by: EKI 1 (ETNK1) [cytoplasm] | CK (CHKB) [mitochondrion] | EKI 2 (ETNK2) (EC 2.7.1.82)
Leads to: step 2

Step 2. phosphoryl-ethanolamine + CTP + H+ → CDP-ethanolamine + diphosphate
Reaction: phosphoryl-ethanolamine + H+ + CTP => diphosphate + CDP-ethanolamine
Compartment: cytosol
Catalysed by: Ethanolamine-phosphate cytidylyltransferase (PCYT2) (EC 2.7.7.14)
Leads to: step 3

Step 3. a 1,2-diacylglycerol[out] + CDP-ethanolamine[out] → an L-1-phosphatidyl-ethanolamine[out] + CMP[out] + H+
Reaction: a 1,2-diacylglycerol [extracellular region] + CDP-ethanolamine [extracellular region] => CMP [extracellular region] + an L-1-phosphatidyl-ethanolamine [extracellular region] + H+ [cytosol]
Catalysed by: hEPT1 (SELENOI) | hCEPT1 [membrane] (EC 2.7.8.1)
Where:
  a 1,2-diacylglycerol = 1,2-diacyl-sn-glycerol
  an L-1-phosphatidyl-ethanolamine = phosphatidylethanolamine

Members (6): CEPT1, CHKB, ETNK1, ETNK2, PCYT2, SELENOI